Graveoline
KEGG compound C10689

Properties:
* Formula: C17H13NO3
* Exact mass: 279.0895
* Mol weight: 279.29

Classification:
* Phytochemical compounds > Alkaloids > Alkaloids derived from tryptophan and anthranilic acid > Quinoline alkaloids

Cross-references:
* CAS: 485-61-0
* PubChem: 12872
* ChEBI: 5541
* KNApSAcK: C00002169
* 3DMET: B04063
* NIKKAJI: J616.232K
